Complex: REL-MAP3K8-RELA-TNIP2-PAPOLA complex
Species: Homo sapiens
Database: CORUM
Functions: canonical NF-kappaB signal transduction
Purification: tandem affinity purification
Reference: PMID 14743216

Subunits (5):
- MAP3K8 (mitogen-activated protein kinase kinase kinase 8): Mitogen-activated protein kinase kinase kinase 8
- REL (REL proto-oncogene, NF-kB subunit): Proto-oncogene c-Rel
- PAPOLA (poly(A) polymerase alpha): Poly(A) polymerase alpha
- RELA (RELA proto-oncogene, NF-kB subunit): Transcription factor p65
- TNIP2 (TNFAIP3 interacting protein 2): TNFAIP3-interacting protein 2
